Equation: alpha-L-rhamnosyl-(1->3)-alpha-D-galactosyl-1-diphospho-di-trans,octa-cis-undecaprenol + GDP-alpha-D-mannose = beta-D-Man-(1->4)-alpha-L-Rha-(1->3)-alpha-D-Gal-diphospho-di-trans,octa-cis-undecaprenol + GDP + H(+)
Left side:
- alpha-L-rhamnosyl-(1->3)-alpha-D-galactosyl-1-diphospho-di-trans,octa-cis-undecaprenol [α-L-rhamnopyranosyl-(1→3)-α-D-galactopyranosyl-diphospho-ditrans,octacis-undecaprenol(2−)]: CHEBI:167467; formula C67H110O16P2, charge -2; SMILES CC(C)=CCC/C(C)=C/CC/C(C)=C/CC/C(C)=C\CC/C(C)=C\CC/C(C)=C\CC/C(C)=C\CC/C(C)=C\CC/C(C)=C\CC/C(C)=C\CC/C(C)=C\COP(=O)([O-])OP(=O)([O-])O[C@H]1O[C@H](CO)[C@H](O)[C@H](O[C@@H]2O[C@@H](C)[C@H](O)[C@@H](O)[C@H]2O)[C@H]1O
- GDP-alpha-D-mannose [GDP-α-D-mannose(2−)]: CHEBI:57527; formula C16H23N5O16P2, charge -2; SMILES Nc1nc2c(ncn2[C@@H]2O[C@H](COP(=O)([O-])OP(=O)([O-])O[C@H]3O[C@H](CO)[C@@H](O)[C@H](O)[C@@H]3O)[C@@H](O)[C@H]2O)c(=O)[nH]1
Right side:
- beta-D-Man-(1->4)-alpha-L-Rha-(1->3)-alpha-D-Gal-diphospho-di-trans,octa-cis-undecaprenol [β-D-mannopyranosyl-(1→4)-α-L-rhamnopyranosyl-(1→3)-α-D-galactopyranosyl-diphospho-ditrans,octacis-undecaprenol(2−)]: CHEBI:167469; formula C73H120O21P2, charge -2; SMILES CC(C)=CCC/C(C)=C/CC/C(C)=C/CC/C(C)=C\CC/C(C)=C\CC/C(C)=C\CC/C(C)=C\CC/C(C)=C\CC/C(C)=C\CC/C(C)=C\CC/C(C)=C\COP(=O)([O-])OP(=O)([O-])O[C@H]1O[C@H](CO)[C@H](O)[C@H](O[C@@H]2O[C@@H](C)[C@H](O[C@@H]3O[C@H](CO)[C@@H](O)[C@H](O)[C@@H]3O)[C@@H](O)[C@H]2O)[C@H]1O
- GDP [GDP(3−)]: CHEBI:58189; formula C10H12N5O11P2, charge -3; SMILES Nc1nc2c(ncn2[C@@H]2O[C@H](COP(=O)([O-])OP(=O)([O-])[O-])[C@@H](O)[C@H]2O)c(=O)[nH]1
- H(+) [hydron]: CHEBI:15378; formula H, charge 1; SMILES [H+]
Reaction SMILES (left to right): CC(C)=CCC/C(C)=C/CC/C(C)=C/CC/C(C)=C\CC/C(C)=C\CC/C(C)=C\CC/C(C)=C\CC/C(C)=C\CC/C(C)=C\CC/C(C)=C\CC/C(C)=C\COP(=O)([O-])OP(=O)([O-])O[C@H]1O[C@H](CO)[C@H](O)[C@H](O[C@@H]2O[C@@H](C)[C@H](O)[C@@H](O)[C@H]2O)[C@H]1O.NC1=NC2=C(N=CN2[C@@H]2O[C@H](COP(=O)([O-])OP(=O)([O-])O[C@H]3O[C@H](CO)[C@@H](O)[C@H](O)[C@@H]3O)[C@@H](O)[C@H]2O)C(=O)N1>>CC(C)=CCC/C(C)=C/CC/C(C)=C/CC/C(C)=C\CC/C(C)=C\CC/C(C)=C\CC/C(C)=C\CC/C(C)=C\CC/C(C)=C\CC/C(C)=C\CC/C(C)=C\COP(=O)([O-])OP(=O)([O-])O[C@H]1O[C@H](CO)[C@H](O)[C@H](O[C@@H]2O[C@@H](C)[C@H](O[C@@H]3O[C@H](CO)[C@@H](O)[C@H](O)[C@@H]3O)[C@@H](O)[C@H]2O)[C@H]1O.NC1=NC2=C(N=CN2[C@@H]2O[C@H](COP(=O)([O-])OP(=O)([O-])[O-])[C@@H](O)[C@H]2O)C(=O)N1.[H+]
Status: approved, chemically balanced.

Literature: PMID:10520265, PMID:7684736, PMID:8021222

Enzyme classification: EC 2.4.1.383, GDP-Man:alpha-L-Rha-(1->3)-alpha-D-Gal-PP-Und beta-1,4-mannosyltransferase
Cross-references: MetaCyc RXN-21852; KEGG R12745
Comment: Published in: Zhao, Y., Biggins, J. B. and Thorson, J. S. Acceptor specificity of Salmonella GDP-Man:alpha-L-Rha-(1right3)-alpha-D-Gal-PP-Und beta(1right4)-mannosyltransferase: A simplified assay based on unnatural acceptors. J. Am. Chem. Soc. 120 (1998) 12986–12987. DOI:10.1021/ja982285+
Rhea entry RHEA:66960.
